# GPX6
Organism: Homo sapiens
Identifier: P59796
Protein name: Glutathione peroxidase 6

Regulation collected from pathway and interaction resources:
1. FOXP3 (Forkhead box protein P3) regulates transcription of GPX6 [HTRIdb; PMID 20554955]
2. POU3F2 (POU domain, class 3, transcription factor 2) induces transcription of GPX6 [ExTRI, NTNU.Curated; PMID 9706393]

Intercellular roles and location: ecm, secreted, secreted enzyme